IL6 (part 2 of 2)
Organism: Homo sapiens
Identifier: P05231
Protein name: Interleukin-6

Regulation collected from pathway and interaction resources:
REL+RELB complex induces transcription of IL6 [CytReg, DoRothEA-A, ExTRI, GEREDB, GOA, NTNU.Curated, SIGNOR, TFactS, TRRUST; PMID 10189357, 10202034, 10226093, 10329846, 10373597, 10405202, 10435001, 10469356, 10542237, 10542243, 10567414, 10569191, 10760263, 10801769, 10823821, 10903137, 10963848, 10975857, 11007957, 11028561, 11058167, 11097836, 11098847, 11120852, 11327783, 11431008, 11459775, 11491660, 11504280, 11564778, 11594800, 11774033, 11886848, 11919083, 11975924, 12010802, 12039983, 12058956, 12131369, 12176740, 12177065, 12297725, 12626566, 12672795, 12727841, 12748173, 12887736, 12960348, 1332971, 1421375, 1427600, 14532843, 14600152, 14689584, 14976218, 15013753, 15158360, 15226358, 15241416, 15389813, 15467434, 15498875, 15517885, 15604306, 15611045, 15756023, 15833852, 16043358, 16112536, 16166627, 16273337, 1644898, 16960103, 16984731, 17040605, 17196927, 17332680, 17350185, 17395587, 17490702, 17495236, 17513725, 17532054, 17541600, 17692882, 17698652, 17766920, 17932106, 17982049, 18057724, 18061164, 18243142, 18310089, 18483242, 18502099, 18515365, 18639630, 18942706, 18996370, 19122653, 19124729, 19164127, 19363165, 19469019, 19687301, 19703987, 19707556, 19825524, 19851467, 19966855, 20066113, 20100571, 20221401, 20351184, 20371366, 20457835, 20511231, 20534538, 20650996, 20696864, 20797623, 20935672, 20974955, 21069809, 21098092, 21104991, 21106671, 21131967, 21278793, 21518763, 21537341, 21810609, 21983868, 21994466, 21996739, 22021035, 22069318, 22105366, 22547075, 22558159, 22578249, 22661093, 23262029, 23335080, 23386688, 23595969, 23857586, 23874122, 24012417, 2405250, 24129565, 24337575, 24453276, 24664372, 24676671, 25549935, 25888873, 26596471, 27211851, 27337441, 27371733, 27413250, 28270510, 7499267, 7651415, 7876168, 7949164, 8134378, 8234276, 8258457, 8290595, 8562936, 8596143, 8630409, 8679226, 8725624, 8752656, 8786324, 8824277, 8970971, 9182853, 9199307, 9199508, 9221754, 9312180, 9378980, 9394833, 9452444, 9516466, 9523851, 9651185, 9660769, 9661072]
RELA (Transcription factor p65) activates (majority of sources) or inhibits IL6 [CytReg, DoRothEA-A, ExTRI, GOA, KEGG, NTNU.Curated, RegNetwork, SIGNOR, TRED, TRRUST, DoRothEA confidence A; PMID 10329846, 10373597, 10469356, 10542237, 10569191, 10823821, 10903137, 10963848, 10975857, 11007957, 11058167, 11120852, 11327783, 11459775, 11504280, 11564778, 11975924, 12058956, 12176740, 12177065, 12200447, 12359431, 12672795, 12881425, 12887736, 14532843, 14976218, 15013753, 15158360, 15226358, 15517885, 15756023, 16043358, 16112536, 16166627, 16960103, 16984731, 17040605, 17196927, 17350185, 17490702, 17495236, 17532054, 17932106, 17982049, 18057724, 18061164, 18243142, 18310089, 18469854, 18483242, 18502099, 18942706, 18996370, 19122653, 19124729, 19164127, 19469019, 19687301, 19703987, 19707556, 19966855, 20066113, 20100571, 20221401, 20351184, 20371366, 20457835, 20511231, 20534538, 20650996, 20696864, 20935672, 21098092, 21104991, 21106671, 21131967, 21278793, 21537341, 21810609, 21996739, 22021035, 22105366, 22189669, 22547075, 22578249, 22661093, 23335080, 23386688, 23595969, 23857586, 23874122, 24012417, 24664372, 24676671, 25888873, 26596471, 27211851, 27337441, 27371733, 27413250, 28270510, 7499267, 7876168, 8290595, 8679226, 8752656, 8824277, 9182853, 9199307, 9516466, 9523851]
NFKB1 (Nuclear factor NF-kappa-B p105 subunit) activates (majority of sources) or inhibits IL6 [CytReg, ExTRI, GEREDB, KEGG, ReMap, RegNetwork, TFactS, TRED, TRRUST, DoRothEA confidence A; PMID 10329846, 10469356, 10569191, 10823821, 10903137, 10963848, 10975857, 11035101, 11058167, 11098847, 11120852, 11160296, 11302724, 11327783, 11459775, 11504280, 11975924, 12058956, 12176740, 12727841, 12887736, 12907458, 14532843, 15158360, 15241416, 15517885, 15611045, 15749903, 15756023, 16043358, 16112536, 16984731, 17040605, 17196927, 17490702, 17495236, 17513725, 17532054, 17982049, 18057724, 18061164, 18243142, 18310089, 18942706, 18996370, 19124729, 19164127, 19469019, 19703987, 19707556, 20066113, 20696864, 22547075, 22578249, 22895549, 2405250, 24337575, 24664372, 24676671, 25549935, 7499267, 7876168, 8247545, 8679226, 8725624, 8752656, 8824277, 9199307, 9502421, 9516466, 9523851]
CEBPB (CCAAT/enhancer-binding protein beta) inhibits (majority of sources) or activates IL6 [CytReg, ExTRI, HOCOMOCO, JASPAR, KEGG, KEGG-MEDICUS, NTNU.Curated, RegNetwork, TRED, TRRUST, DoRothEA confidence A; PMID 10435001, 10748205, 10816606, 10903137, 11004486, 11035101, 11114305, 11120852, 11160296, 11250916, 11594800, 11866474, 12177065, 12706815, 12853840, 1327803, 1421375, 1427600, 14530280, 14600152, 15044620, 15389813, 15613028, 15688424, 16784777, 1730090, 17332680, 17955490, 18955501, 19026986, 19632992, 19782405, 20511231, 21069809, 2112087, 21127061, 22074460, 22558159, 22895549, 23361365, 23595969, 23874122, 24012417, 24472318, 25382637, 7543095, 7651415, 7744000, 7744784, 7818522, 7821611, 8234276, 8325885, 8336793, 8346247, 8441418, 8725624, 8752656, 8786324, 8910763, 9182853, 9199508, 9282937, 9312180, 9378980, 9442386, 9516466, 9523851, 9648065, 9661072]
FOSB+JUN complex induces transcription of IL6 [CytReg, ExTRI, GEREDB, NTNU.Curated, TFactS, TRRUST; PMID 10037779, 10405202, 10542237, 11028561, 11098847, 11120852, 11337499, 11781250, 11886848, 12039983, 12131369, 12626566, 12727841, 12748173, 12853840, 12969971, 15158360, 15389813, 15649404, 17332680, 18502099, 19687301, 19918056, 20221401, 20225236, 20351184, 20371366, 20511231, 20862675, 21069809, 21098092, 21312239, 24453276, 24676671, 24994901, 25567680, 26513016, 8430810, 8473290, 8559663, 8725624, 9661072]
FOSB+JUNB complex induces transcription of IL6 [CytReg, ExTRI, GEREDB, NTNU.Curated, TFactS, TRRUST; PMID 10037779, 10405202, 10542237, 11028561, 11098847, 11120852, 11337499, 11781250, 11886848, 12039983, 12131369, 12626566, 12727841, 12748173, 12853840, 12969971, 15158360, 15389813, 15649404, 17332680, 18502099, 19687301, 19918056, 20221401, 20225236, 20351184, 20371366, 20511231, 20862675, 21069809, 21098092, 21312239, 24453276, 24676671, 24994901, 25567680, 26513016, 8430810, 8473290, 8559663, 8725624, 9661072]
FOSB+JUND complex induces transcription of IL6 [CytReg, ExTRI, GEREDB, NTNU.Curated, TFactS, TRRUST; PMID 10037779, 10405202, 10542237, 11028561, 11098847, 11120852, 11337499, 11781250, 11886848, 12039983, 12131369, 12626566, 12727841, 12748173, 12853840, 12969971, 15158360, 15389813, 15649404, 17332680, 18502099, 19687301, 19918056, 20221401, 20225236, 20351184, 20371366, 20511231, 20862675, 21069809, 21098092, 21312239, 24453276, 24676671, 24994901, 25567680, 26513016, 8430810, 8473290, 8559663, 8725624, 9661072]
FOSL1+JUN complex induces transcription of IL6 [CytReg, ExTRI, GEREDB, NTNU.Curated, TFactS, TRRUST; PMID 10037779, 10405202, 10542237, 11028561, 11098847, 11120852, 11337499, 11781250, 11886848, 12039983, 12131369, 12626566, 12727841, 12748173, 12853840, 12969971, 15158360, 15389813, 15649404, 17332680, 18502099, 19687301, 19918056, 20221401, 20225236, 20351184, 20371366, 20511231, 20862675, 21069809, 21098092, 21312239, 24453276, 24676671, 24994901, 25567680, 26513016, 8430810, 8473290, 8559663, 8725624, 9661072]
FOSL1+JUNB complex induces transcription of IL6 [CytReg, ExTRI, GEREDB, NTNU.Curated, TFactS, TRRUST; PMID 10037779, 10405202, 10542237, 11028561, 11098847, 11120852, 11337499, 11781250, 11886848, 12039983, 12131369, 12626566, 12727841, 12748173, 12853840, 12969971, 15158360, 15389813, 15649404, 17332680, 18502099, 19687301, 19918056, 20221401, 20225236, 20351184, 20371366, 20511231, 20862675, 21069809, 21098092, 21312239, 24453276, 24676671, 24994901, 25567680, 26513016, 8430810, 8473290, 8559663, 8725624, 9661072]
FOSL1+JUND complex induces transcription of IL6 [CytReg, ExTRI, GEREDB, NTNU.Curated, TFactS, TRRUST; PMID 10037779, 10405202, 10542237, 11028561, 11098847, 11120852, 11337499, 11781250, 11886848, 12039983, 12131369, 12626566, 12727841, 12748173, 12853840, 12969971, 15158360, 15389813, 15649404, 17332680, 18502099, 19687301, 19918056, 20221401, 20225236, 20351184, 20371366, 20511231, 20862675, 21069809, 21098092, 21312239, 24453276, 24676671, 24994901, 25567680, 26513016, 8430810, 8473290, 8559663, 8725624, 9661072]
FOSL2+JUN complex induces transcription of IL6 [CytReg, ExTRI, GEREDB, NTNU.Curated, TFactS, TRRUST; PMID 10037779, 10405202, 10542237, 11028561, 11098847, 11120852, 11337499, 11781250, 11886848, 12039983, 12131369, 12626566, 12727841, 12748173, 12853840, 12969971, 15158360, 15389813, 15649404, 17332680, 18502099, 19687301, 19918056, 20221401, 20225236, 20351184, 20371366, 20511231, 20862675, 21069809, 21098092, 21312239, 24453276, 24676671, 24994901, 25567680, 26513016, 8430810, 8473290, 8559663, 8725624, 9661072]
FOSL2+JUNB complex induces transcription of IL6 [CytReg, ExTRI, GEREDB, NTNU.Curated, TFactS, TRRUST; PMID 10037779, 10405202, 10542237, 11028561, 11098847, 11120852, 11337499, 11781250, 11886848, 12039983, 12131369, 12626566, 12727841, 12748173, 12853840, 12969971, 15158360, 15389813, 15649404, 17332680, 18502099, 19687301, 19918056, 20221401, 20225236, 20351184, 20371366, 20511231, 20862675, 21069809, 21098092, 21312239, 24453276, 24676671, 24994901, 25567680, 26513016, 8430810, 8473290, 8559663, 8725624, 9661072]
FOSL2+JUND complex induces transcription of IL6 [CytReg, ExTRI, GEREDB, NTNU.Curated, TFactS, TRRUST; PMID 10037779, 10405202, 10542237, 11028561, 11098847, 11120852, 11337499, 11781250, 11886848, 12039983, 12131369, 12626566, 12727841, 12748173, 12853840, 12969971, 15158360, 15389813, 15649404, 17332680, 18502099, 19687301, 19918056, 20221401, 20225236, 20351184, 20371366, 20511231, 20862675, 21069809, 21098092, 21312239, 24453276, 24676671, 24994901, 25567680, 26513016, 8430810, 8473290, 8559663, 8725624, 9661072]
FOS+JUN complex induces transcription of IL6 [CytReg, ExTRI, GEREDB, NTNU.Curated, TFactS, TRRUST; PMID 10037779, 10405202, 10542237, 11028561, 11098847, 11120852, 11337499, 11781250, 11886848, 12039983, 12131369, 12626566, 12727841, 12748173, 12853840, 12969971, 15158360, 15389813, 15649404, 17332680, 18502099, 19687301, 19918056, 20221401, 20225236, 20351184, 20371366, 20511231, 20862675, 21069809, 21098092, 21312239, 24453276, 24676671, 24994901, 25567680, 26513016, 8430810, 8473290, 8559663, 8725624, 9661072]
FOS+JUNB complex induces transcription of IL6 [CytReg, ExTRI, GEREDB, NTNU.Curated, TFactS, TRRUST; PMID 10037779, 10405202, 10542237, 11028561, 11098847, 11120852, 11337499, 11781250, 11886848, 12039983, 12131369, 12626566, 12727841, 12748173, 12853840, 12969971, 15158360, 15389813, 15649404, 17332680, 18502099, 19687301, 19918056, 20221401, 20225236, 20351184, 20371366, 20511231, 20862675, 21069809, 21098092, 21312239, 24453276, 24676671, 24994901, 25567680, 26513016, 8430810, 8473290, 8559663, 8725624, 9661072]
FOS+JUND complex induces transcription of IL6 [CytReg, ExTRI, GEREDB, NTNU.Curated, TFactS, TRRUST; PMID 10037779, 10405202, 10542237, 11028561, 11098847, 11120852, 11337499, 11781250, 11886848, 12039983, 12131369, 12626566, 12727841, 12748173, 12853840, 12969971, 15158360, 15389813, 15649404, 17332680, 18502099, 19687301, 19918056, 20221401, 20225236, 20351184, 20371366, 20511231, 20862675, 21069809, 21098092, 21312239, 24453276, 24676671, 24994901, 25567680, 26513016, 8430810, 8473290, 8559663, 8725624, 9661072]
JUN complex induces transcription of IL6 [CytReg, ExTRI, GEREDB, NTNU.Curated, TFactS, TRRUST; PMID 10037779, 10405202, 10542237, 11028561, 11098847, 11120852, 11337499, 11781250, 11886848, 12039983, 12131369, 12626566, 12727841, 12748173, 12853840, 12969971, 15158360, 15389813, 15649404, 17332680, 18502099, 19687301, 19918056, 20221401, 20225236, 20351184, 20371366, 20511231, 20862675, 21069809, 21098092, 21312239, 24453276, 24676671, 24994901, 25567680, 26513016, 8430810, 8473290, 8559663, 8725624, 9661072]
JUNB complex induces transcription of IL6 [CytReg, ExTRI, GEREDB, NTNU.Curated, TFactS, TRRUST; PMID 10037779, 10405202, 10542237, 11028561, 11098847, 11120852, 11337499, 11781250, 11886848, 12039983, 12131369, 12626566, 12727841, 12748173, 12853840, 12969971, 15158360, 15389813, 15649404, 17332680, 18502099, 19687301, 19918056, 20221401, 20225236, 20351184, 20371366, 20511231, 20862675, 21069809, 21098092, 21312239, 24453276, 24676671, 24994901, 25567680, 26513016, 8430810, 8473290, 8559663, 8725624, 9661072]
JUNB+JUND complex induces transcription of IL6 [CytReg, ExTRI, GEREDB, NTNU.Curated, TFactS, TRRUST; PMID 10037779, 10405202, 10542237, 11028561, 11098847, 11120852, 11337499, 11781250, 11886848, 12039983, 12131369, 12626566, 12727841, 12748173, 12853840, 12969971, 15158360, 15389813, 15649404, 17332680, 18502099, 19687301, 19918056, 20221401, 20225236, 20351184, 20371366, 20511231, 20862675, 21069809, 21098092, 21312239, 24453276, 24676671, 24994901, 25567680, 26513016, 8430810, 8473290, 8559663, 8725624, 9661072]
JUND complex induces transcription of IL6 [CytReg, ExTRI, GEREDB, NTNU.Curated, TFactS, TRRUST; PMID 10037779, 10405202, 10542237, 11028561, 11098847, 11120852, 11337499, 11781250, 11886848, 12039983, 12131369, 12626566, 12727841, 12748173, 12853840, 12969971, 15158360, 15389813, 15649404, 17332680, 18502099, 19687301, 19918056, 20221401, 20225236, 20351184, 20371366, 20511231, 20862675, 21069809, 21098092, 21312239, 24453276, 24676671, 24994901, 25567680, 26513016, 8430810, 8473290, 8559663, 8725624, 9661072]
JUN+JUNB complex induces transcription of IL6 [CytReg, ExTRI, GEREDB, NTNU.Curated, TFactS, TRRUST; PMID 10037779, 10405202, 10542237, 11028561, 11098847, 11120852, 11337499, 11781250, 11886848, 12039983, 12131369, 12626566, 12727841, 12748173, 12853840, 12969971, 15158360, 15389813, 15649404, 17332680, 18502099, 19687301, 19918056, 20221401, 20225236, 20351184, 20371366, 20511231, 20862675, 21069809, 21098092, 21312239, 24453276, 24676671, 24994901, 25567680, 26513016, 8430810, 8473290, 8559663, 8725624, 9661072]
JUN+JUND complex induces transcription of IL6 [CytReg, ExTRI, GEREDB, NTNU.Curated, TFactS, TRRUST; PMID 10037779, 10405202, 10542237, 11028561, 11098847, 11120852, 11337499, 11781250, 11886848, 12039983, 12131369, 12626566, 12727841, 12748173, 12853840, 12969971, 15158360, 15389813, 15649404, 17332680, 18502099, 19687301, 19918056, 20221401, 20225236, 20351184, 20371366, 20511231, 20862675, 21069809, 21098092, 21312239, 24453276, 24676671, 24994901, 25567680, 26513016, 8430810, 8473290, 8559663, 8725624, 9661072]
JUN (Transcription factor Jun) induces transcription of IL6 [CytReg, ExTRI, KEGG, NTNU.Curated, TFactS, TRRUST, DoRothEA confidence A; PMID 10037779, 10202034, 10542237, 11120852, 12667961, 15158360, 15389813, 17341596, 18502099, 19687301, 20225236, 20351184, 20371366, 20511231, 20862675, 21069809, 21098092, 21312239, 24676671, 25567680, 26513016, 8453101, 8830832]
CEBPG (CCAAT/enhancer-binding protein gamma) represses transcription of IL6 [CytReg, ExTRI, NTNU.Curated; PMID 12115737, 12177065, 12200447, 12215492, 12219016, 12626566, 14600152, 14754879, 15158360, 15389813, 16798734, 19782405, 22389450, 22558159, 9621116, 9655919, 9950766]
ESR1 (Estrogen receptor) induces transcription of IL6 [CytReg, ExTRI, PAZAR, DoRothEA confidence D; PMID 11049111, 12761896, 14970864, 16043358, 17932106, 19687301, 23832664, 24939901, 7651415, 7769130, 8175711, 8776731, 9171095, 9199508]
PPARG (Peroxisome proliferator-activated receptor gamma) represses transcription of IL6 [ExTRI, GEREDB, NTNU.Curated, RegNetwork, TRED, DoRothEA confidence D; PMID 12215492, 15526907, 16155367, 16794398, 17906687, 18762411, 18927280, 18973594, 19067726, 19289654, 19395102, 20376096, 20473515]
STAT3 (Signal transducer and activator of transcription 3) activates (majority of sources) or inhibits IL6 [CytReg, ExTRI, IntAct, NTNU.Curated, RegNetwork, TRED, TRRUST, DoRothEA confidence A; PMID 10391682, 18616672, 18765795, 19751774, 19797626, 20493732, 20930550, 22105366, 22363173, 22547075, 22927445, 23954444, 24315995]
CREB1 (Cyclic AMP-responsive element-binding protein 1) induces transcription of IL6 [CytReg, ExTRI, GEREDB, NTNU.Curated, RegNetwork, TRED, TRRUST, DoRothEA confidence A; PMID 11701462, 15467434, 16424113, 17495236, 18617614, 19162127, 19342597, 20100571, 20160059, 21209948, 23874122, 8725624]
FOS (Protein c-Fos) represses transcription of IL6 [CytReg, ExTRI, KEGG, PAZAR, DoRothEA confidence A; PMID 10037779, 10542237, 11028561, 11356008, 12667961, 18502099, 20351184, 24994901, 2511437, 25567680, 9671466]
TP53 (Cellular tumor antigen p53) represses transcription of IL6 [ExTRI, GEREDB, NTNU.Curated, RegNetwork, SIGNOR, TRED, DoRothEA confidence D; PMID 10366100, 11050000, 11830554, 12119414, 1652755, 16714289, 20557878, 23178494, 24737129, 8247545, 8325885]
REL (Proto-oncogene c-Rel) represses transcription of IL6 [CytReg, ExTRI, GEREDB, RegNetwork, TRED, TRRUST, DoRothEA confidence A; PMID 11160296, 11564778, 12426000, 1372388, 16688168, 17513725, 17982049, 19122653, 8910763, 9171095]
AHR (Aryl hydrocarbon receptor) induces transcription of IL6 [CytReg, ExTRI, GEREDB, NTNU.Curated, Pavlidis2021, TRRUST, DoRothEA confidence D; PMID 14678569, 18483242, 19703987, 20106948, 20511231, 21104991, 21996739, 22912337, 23349129]
ATF3 (Cyclic AMP-dependent transcription factor ATF-3) represses transcription of IL6 [CytReg, ExTRI; PMID 16688168, 17766920, 17785797, 18942706, 20203264, 20351107, 22105779, 24317040, 24951825]
HSF1 (Heat shock factor protein 1) induces transcription of IL6 [CytReg, ExTRI; PMID 10328874, 11866474, 11893605, 17766920, 22105779, 23636453, 23733891, 24532586]
NR3C1 (Glucocorticoid receptor) represses transcription of IL6 [CytReg, ExTRI, NTNU.Curated; PMID 11459775, 1871124, 19436110, 21474440, 2233715, 27371733, 8175711, 8290595]
PPARA (Peroxisome proliferator-activated receptor alpha) represses transcription of IL6 [CytReg, ExTRI, GEREDB, NTNU.Curated, TRRUST, DoRothEA confidence D; PMID 10542237, 11007963, 11459775, 15001458, 16778793, 18325987, 19039651, 24242046]
RBPJ (Recombining binding protein suppressor of hairless) induces transcription of IL6 [CytReg, ExTRI, TRRUST, DoRothEA confidence D; PMID 10329846, 10373597, 11886848, 12200447, 8972179, 9199307, 9502421, 9516466]
STAT1 (Signal transducer and activator of transcription 1-alpha/beta) represses transcription of IL6 [CytReg, ExTRI, GEREDB, PAZAR, TRRUST, DoRothEA confidence A; PMID 18616672, 19703987, 20693420, 23675777, 24012417, 24242046, 7619083, 8683127]
CEBPD (CCAAT/enhancer-binding protein delta) induces transcription of IL6 [ARACNe-GTEx, CytReg, ExTRI, GEREDB, HOCOMOCO, JASPAR, RegNetwork, TRED, DoRothEA confidence B; PMID 10748205, 14600152, 15158360, 15486993, 7680115, 7821611, 9528783]
JUNB (Transcription factor JunB) represses transcription of IL6 [CytReg, ExTRI; PMID 10497240, 11337499, 12070012, 19918056, 20221401, 7836389, 8537375]
EGR1 (Early growth response protein 1) represses transcription of IL6 [ARACNe-GTEx, ExTRI, PAZAR, RegNetwork, TRED, TRRUST, DoRothEA confidence A; PMID 15517885, 18281687, 23184950, 23632636, 24453276]
IRF1 (Interferon regulatory factor 1) represses transcription of IL6 [CytReg, ExTRI; PMID 24012417, 26206900, 7499267, 7509445, 9394833]
IRF5 (Interferon regulatory factor 5) represses transcription of IL6 [CytReg, GEREDB, KEGG; PMID 15665823, 18332133, 19430534, 20935208, 25565375]
JUND (Transcription factor JunD) induces transcription of IL6 [CytReg, ExTRI, GEREDB, KEGG, TRRUST, DoRothEA confidence A; PMID 10037779, 11337499, 11886848, 12727841, 24676671]
SPI1 (Transcription factor PU.1) induces transcription of IL6 [CytReg, ExTRI, GEREDB; PMID 15013752, 18680724, 19502584, 23509362, 25567680]
DDIT3 (DNA damage-inducible transcript 3 protein) inhibits (majority of sources) or activates IL6 [CytReg, ExTRI, GEREDB, TRRUST, DoRothEA confidence D; PMID 11429163, 12706815, 15688424, 19782405]
DDIT3 (DDIT3 upstream open reading frame protein) inhibits (majority of sources) or activates IL6 [CytReg, ExTRI, GEREDB, TRRUST, DoRothEA confidence D; PMID 11429163, 12706815, 15688424, 19782405]
FOXO1 (Forkhead box protein O1) induces transcription of IL6 [CytReg, ExTRI, GEREDB, NTNU.Curated, TRRUST, DoRothEA confidence D; PMID 12456685, 19026986, 19074897, 21185807]
NR1H4 (Bile acid receptor) represses transcription of IL6 [ExTRI, GEREDB, NTNU.Curated; PMID 18981289, 19028791, 19118524, 19864602]
SMAD3 (SMAD family member 3) represses transcription of IL6 [ExTRI, GEREDB, NTNU.Curated; PMID 12672795, 12853969, 14754879, 18804287]
SP1 (Transcription factor Sp1) induces transcription of IL6 [CytReg, ExTRI, NTNU.Curated, TRRUST, DoRothEA confidence D; PMID 15688401, 18502099, 21518763, 7499267]
BCL6 (B-cell lymphoma 6 protein) represses transcription of IL6 [CytReg, ExTRI, GEREDB; PMID 12594267, 15507530, 21106671]
CEBPA (CCAAT/enhancer-binding protein alpha) induces transcription of IL6 [ExTRI, GEREDB, HOCOMOCO, JASPAR, KEGG, NTNU.Curated, RegNetwork, TRED, TRRUST, DoRothEA confidence A; PMID 10748205, 11975924, 15158360]
FOSL1 (Fos-related antigen 1) induces transcription of IL6 [ARACNe-GTEx, CytReg, ExTRI, JASPAR, KEGG, TFe, DoRothEA confidence A; PMID 11028561, 19687301, 20386569]
MYC (Myc proto-oncogene protein) induces transcription of IL6 [ARACNe-GTEx, ExTRI, TRRUST, DoRothEA confidence D; PMID 14689584, 19259613, 9671466]
TP63 (Tumor protein 63) induces transcription of IL6 [CytReg, ExTRI; PMID 23071313, 27132513, 8258457]
XBP1 (X-box-binding protein 1) represses transcription of IL6 [CytReg, ExTRI, GEREDB, TRRUST, DoRothEA confidence D; PMID 10375612, 12612580, 16931790]
ARNT (Aryl hydrocarbon receptor nuclear translocator) induces transcription of IL6 [CytReg; PMID 20511231, 21104991]
ATF2 (Cyclic AMP-dependent transcription factor ATF-2) induces transcription of IL6 [CytReg, ExTRI, SIGNOR; PMID 10037779, 20086235]
ATF4 (Cyclic AMP-dependent transcription factor ATF-4) represses transcription of IL6 [CytReg, ExTRI, TRRUST, DoRothEA confidence D; PMID 16931790, 23990363]
EGR2 (E3 SUMO-protein ligase EGR2) represses transcription of IL6 [ARACNe-GTEx, CytReg, ExTRI, TRRUST, DoRothEA confidence D; PMID 23203924, 24007274]
FOXA1 (Hepatocyte nuclear factor 3-alpha) represses transcription of IL6 [CytReg, ExTRI, NTNU.Curated, PAZAR, DoRothEA confidence D; PMID 19436110, 28270510]
FOXA2 (Hepatocyte nuclear factor 3-beta) represses transcription of IL6 [ExTRI, NTNU.Curated; PMID 19436110, 20382118]
FOXP3 (Forkhead box protein P3) represses transcription of IL6 [CytReg, IntAct; PMID 19797626, 24315995]
HES1 (Transcription factor HES-1) induces transcription of IL6 [GEREDB, Pavlidis2021; PMID 18976936, 25733872]
IRF3 (Interferon regulatory factor 3) induces transcription of IL6 [CytReg, SIGNOR; PMID 20483755, 27337441]
KLF4 (Krueppel-like factor 4) induces transcription of IL6 [CytReg, ExTRI, NTNU.Curated, TRRUST, DoRothEA confidence D; PMID 23846700, 27413250]
NFAT5 (Nuclear factor of activated T-cells 5) represses transcription of IL6 [CytReg, ExTRI; PMID 23867654, 25044064]
NFATC1 (Nuclear factor of activated T-cells, cytoplasmic 1) induces transcription of IL6 [ExTRI, SIGNOR; PMID 17079331, 21515435]
NFE2L2 (Nuclear factor erythroid 2-related factor 2) represses transcription of IL6 [CytReg, ExTRI; PMID 21127061, 27211851]
NFKBIZ (NF-kappa-B inhibitor zeta) induces transcription of IL6 [ExTRI, IntAct; PMID 15241416, 26226212]
RELB (Transcription factor RelB) represses transcription of IL6 [CytReg, ExTRI, KEGG, ReMap, DoRothEA confidence B; PMID 19687301, 23874122]
SMAD2 (SMAD family member 2) induces transcription of IL6 [ExTRI, GEREDB, NTNU.Curated; PMID 12853969, 14500551]
ATF1 (Cyclic AMP-dependent transcription factor ATF-1) induces transcription of IL6 [ExTRI, NTNU.Curated, RegNetwork, TRED, DoRothEA confidence D; PMID 16424113]
BACH1 (Transcription regulator protein BACH1) represses transcription of IL6 [CytReg, ExTRI, HOCOMOCO, NTNU.Curated, ReMap, DoRothEA confidence C; PMID 19439223]
CTNNB1 (Catenin beta-1) induces transcription of IL6 [TFactS; PMID 12154096]
E2F4 (Transcription factor E2F4) regulates transcription of IL6 [HTRIdb; PMID 17531812]
EHF (ETS homologous factor) induces transcription of IL6 [CytReg; PMID 27732936]
EP300 (Histone acetyltransferase p300) induces transcription of IL6 [ENCODE-proximal, TRRUST; PMID 19966855]
FLI1 (Friend leukemia integration 1 transcription factor) represses transcription of IL6 [CytReg; PMID 25155007]
FOSL2 (Fos-related antigen 2) represses transcription of IL6 [CytReg; PMID 10037779]
FOXP1 (Forkhead box protein P1) represses transcription of IL6 [CytReg, ExTRI; PMID 20185820]
GATA1 (Erythroid transcription factor) induces transcription of IL6 [ExTRI, NTNU.Curated; PMID 20176930]
GBX2 (Homeobox protein GBX-2) induces transcription of IL6 [CytReg, ExTRI, TRRUST, DoRothEA confidence D; PMID 10690529]
GLI1 (Transcription activator GLI1) induces transcription of IL6 [ExTRI, NTNU.Curated; PMID 23482563]
IRF2 (Interferon regulatory factor 2) induces transcription of IL6 [CytReg; PMID 7499267]
LMX1B (LIM homeobox transcription factor 1-beta) induces transcription of IL6 [CytReg; PMID 18996370]
MAFF (Transcription factor MafF) represses transcription of IL6 [CytReg; PMID 24994901]
MAFK (Transcription factor MafK) induces transcription of IL6 [CytReg; PMID 25567680]
NFATC2 (Nuclear factor of activated T-cells, cytoplasmic 2) induces transcription of IL6 [SIGNOR; PMID 17079331]
NFATC3 (Nuclear factor of activated T-cells, cytoplasmic 3) induces transcription of IL6 [CytReg, SIGNOR; PMID 17079331]
NFKB2 (Nuclear factor NF-kappa-B p100 subunit) induces transcription of IL6 [ARACNe-GTEx, ExTRI, KEGG, ReMap, DoRothEA confidence B; PMID 9523851]
NKX6-1 (Homeobox protein Nkx-6.1) induces transcription of IL6 [CytReg; PMID 27032575]
NR1D1 (Nuclear receptor subfamily 1 group D member 1) induces transcription of IL6 [ExTRI, NTNU.Curated; PMID 15013753]
OTX2 (Homeobox protein OTX2) induces transcription of IL6 [TRRUST, DoRothEA confidence D; PMID 21047732]
POU2F1 (POU domain, class 2, transcription factor 1) induces transcription of IL6 [CytReg; PMID 18356242]
PRDM1 (PR domain zinc finger protein 1) represses transcription of IL6 [CytReg, ExTRI; PMID 19915049]
RORC (Nuclear receptor ROR-gamma) induces transcription of IL6 [ExTRI, NTNU.Curated; PMID 20427770]
SMAD7 (SMAD family member 7) induces transcription of IL6 [ExTRI, NTNU.Curated; PMID 12672795]
TBP (TATA-box-binding protein) represses transcription of IL6 [TRRUST, DoRothEA confidence D; PMID 9209275]
TWIST1 (Twist-related protein 1) represses transcription of IL6 [CytReg; PMID 20007935]
VDR (Vitamin D3 receptor) represses transcription of IL6 [CytReg, TRRUST, DoRothEA confidence D; PMID 11050002]
YY1 (Transcriptional repressor protein YY1) induces transcription of IL6 [CytReg; PMID 26618242]
ZFP36 (mRNA decay activator protein ZFP36) represses transcription of IL6 [TRRUST; PMID 21656745]
ZFP64 (Zinc finger protein 64) represses transcription of IL6 [CytReg; PMID 23857586]
ZMYND11 (Zinc finger MYND domain-containing protein 11) induces transcription of IL6 [TRRUST; PMID 19379743]
ZNF300 (Zinc finger protein 300) induces transcription of IL6 [TRRUST, DoRothEA confidence D; PMID 21777376]
Transcription factors without a cited paper, each induces transcription of IL6: AHR+ARNT [KEGG-MEDICUS]
hsa-let-7a targets the mRNA of IL6 [miRTarBase, ncRDeathDB; PMID 19878981, 36215225, 17220301]
hsa-let-7c-5p targets the mRNA of IL6 [miRTarBase; PMID 23977098, 31915680, 34967707]
hsa-miR-98 targets the mRNA of IL6 [miRTarBase; PMID 26587789, 31886314]
hsa-let-7a-2* targets the mRNA of IL6 [ncRDeathDB; PMID 17220301]
hsa-let-7a-3p targets the mRNA of IL6 [ncRDeathDB; PMID 17220301]
hsa-let-7f-5p targets the mRNA of IL6 [miRTarBase; PMID 26810534]
hsa-miR-107 targets the mRNA of IL6 [miRTarBase; PMID 24429361]
hsa-miR-146;hsa-miR-146a targets the mRNA of IL6 [miRTarBase; PMID 25265569]
hsa-miR-146b-5p targets the mRNA of IL6 [miRTarBase; PMID 26338965]
hsa-miR-149 targets the mRNA of IL6 [miRTarBase; PMID 25916550]
hsa-miR-21 targets the mRNA of IL6 [ncRDeathDB; PMID 17496199]
hsa-miR-21* targets the mRNA of IL6 [ncRDeathDB; PMID 17496199]
hsa-miR-223-3p targets the mRNA of IL6 [miRTarBase; PMID 24084739]
hsa-miR-26a-5p targets the mRNA of IL6 [miRTarBase; PMID 23389848]
hsa-miR-298 targets the mRNA of IL6 [miRTarBase; PMID 32353008]
hsa-miR-340-5p targets the mRNA of IL6 [miRTarBase; PMID 32712318]
hsa-miR-603 targets the mRNA of IL6 [miRTarBase; PMID 34056002]
hsa-miR-9 targets the mRNA of IL6 [miRTarBase; PMID 25809226]
Small molecules without a cited paper, each acts on IL6: 3690, 9829523 [CancerDrugsDB]
Binding partners, no direction known: IL3 [Cui2007, Wang]; IL6 [DIP, HINT, NetPath; PMID 8702737, 24415767, 2788034, 7893704]; SH3GL2 [HPRD, InnateDB, SPIKE; PMID 16169070, 16713569]; ZBTB16 [HPRD, Lit-BM-17, SPIKE; PMID 16169070, 25241761]

Intercellular roles and location: extracellular, intracellular, ligand, secreted
SIGNOR pathways: COVID-19 Causal Network; IL6 Signaling; Multiple sclerosis; SARS-CoV CYTOKINE STORM; SARS-CoV MAPK PERTURBATION; iCAF signaling in PDAC
NetPath pathways: Androgen receptor (AR); Interleukin-6 (IL-6)
SignaLink pathways: JAK/STAT